Allantoin
Bos taurus, Comparative Toxicogenomics Database, MeSH D000481

Interactions in context:
- Allantoin inhibits the reaction [gamma-Aminobutyric Acid results in increased activity of [GABRA1 protein binds to GABRB1 protein]] (PMID 14664509)
